Enzyme: glycerophosphoinositol glycerophosphodiesterase
EC 3.1.4.44
Class: Hydrolases > Acting on ester bonds > Phosphoric-diester hydrolases
Systematic name: 1-(sn-glycero-3-phospho)-1D-myo-inositol glycerophosphohydrolase
Also called: sn-glycero(3)phosphoinositol glycerophosphohydrolase; sn-glycero-3-phospho-1-inositol glycerophosphohydrolase

Reaction
* 1-(sn-glycero-3-phospho)-1D-myo-inositol + H2O = myo-inositol + sn-glycerol 3-phosphate

Reactions in KEGG
* sn-Glycero-3-phospho-1-inositol + H2O <=> myo-Inositol + sn-Glycerol 3-phosphate (R01193)

Substrates
* 1-(sn-glycero-3-phospho)-1D-myo-inositol; H2O

Products
* myo-inositol; sn-glycerol 3-phosphate

Orthologs
* glycerophosphoinositol glycerophosphodiesterase (GDE1, K19179): human GDE1

History
* EC 3.1.4.44 created 1984, modified 2002

References
* Dawson RM et al. sn-Glycero(3)phosphoinositol glycerophosphohydrolase. A new phosphodiesterase in rat tissues. Biochem J 182:39-49 (1979) PMID:40550
